TRNA-queuosine biosynthesis in Bacteroides thetaiotaomicron (strain ATCC 29148 / DSM 2079 / JCM 5827 / CCUG 10774 / NCTC 10582 / VPI-5482 / E50)

Class: tRNA modification

Member: NADPH-dependent 7-cyano-7-deazaguanine reductase, gene queF (BT_1564), UniProt Q8A7G0, EC 1.7.1.13
  7-aminomethyl-7-carbaguanine + 2 NADP(+) = 7-cyano-7-carbaguanine + 2 NADPH + 3 H(+) [RHEA:13409]
  Location: Cytoplasm
  Evidence for the pathway: by sequence model
